CEBPE-E2F1-RB1 complex

Organism: Homo sapiens

Subunits
CCAAT/enhancer-binding protein epsilon (CEBPE, UniProt Q15744). C/EBP are DNA-binding proteins that recognize two different motifs: the CCAAT homology common to many promoters and the enhanced core homology common to many enhancers.
Transcription factor E2F1 (E2F1, UniProt Q01094). Transcription activator that binds DNA cooperatively with DP proteins through the E2 recognition site, 5'-TTTC[CG]CGC-3' found in the promoter region of a number of genes whose products are involved in cell cycle regulation or in DNA replication. The DRTF1/E2F complex functions in the control of cell-cycle progression from G1 to S phase. E2F1 binds preferentially RB1 in a cell-cycle dependent manner. It can mediate both cell proliferation and TP53/p53-dependent apoptosis. Blocks adipocyte differentiation by binding to specific promoters repressing CEBPA binding to its target gene promoters (PubMed:20176812). Positively regulates transcription of RRP1B (PubMed:20040599).
Retinoblastoma-associated protein (RB1, UniProt P06400). Key regulator of entry into cell division that acts as a tumor suppressor. Promotes G0-G1 transition when phosphorylated by CDK3/cyclin-C. Acts as a transcription repressor of E2F1 target genes. The underphosphorylated, active form of RB1 interacts with E2F1 and represses its transcription activity, leading to cell cycle arrest. Directly involved in heterochromatin formation by maintaining overall chromatin structure and, in particular, that of constitutive heterochromatin by stabilizing histone methylation. Recruits and targets histone methyltransferases SUV39H1, KMT5B and KMT5C, leading to epigenetic transcriptional repression. Controls histone H4 'Lys-20' trimethylation. Inhibits the intrinsic kinase activity of TAF1. Mediates transcriptional repression by SMARCA4/BRG1 by recruiting a histone deacetylase (HDAC) complex to the c-FOS promoter. In resting neurons, transcription of the c-FOS promoter is inhibited by BRG1-dependent recruitment of a phospho-RB1-HDAC1 repressor complex. Upon calcium influx, RB1 is dephosphorylated by calcineurin, which leads to release of the repressor complex (By similarity). In case of viral infections, interactions with SV40 large T antigen, HPV E7 protein or adenovirus E1A protein induce the disassembly of RB1-E2F1 complex thereby disrupting RB1's activity.